MNXR174462: enterokinase

Reaction: Trypsin + Peptides = trypsinogen + H2O
Not balanced or not checked.
Compounds:
- Trypsin (MNXM22270; chebi:9765)
- Peptides (MNXM588971; seedM:cpd27839), *, charge 0, SMILES [*]
- trypsinogen (MNXM88236; metacycM:TRYPSINOGENS), C12H24N3O2*2, charge 1, SMILES [*]N[C@@H](CCCC[NH3+])C(=O)N[C@H](C([*])=O)[C@@H](C)CC
- H2O (WATER; mnx:WATER), H2O, charge 0, SMILES [H]O[H]
EC numbers: 3.4.21.9 (enteropeptidase)

The same reaction in each source database:
- ModelSEED rxn18117 (enterokinase; 3.4.21.9-RXN.c; enteropeptidase): H2O + TRYPSINOGENS = Peptides + trypsins
